KLHL23: innate immunity interactions
Curated in InnateDB. Organism: Homo sapiens.

CUL3 physically associates with KLHL23 (physical association). anti tag coimmunoprecipitation, epithelial cell, embryonic kidney cell line, PMID 21145461